RHEA:42252: pentanoyl-CoA + malonyl-[ACP] + H(+) = 3-oxoheptanoyl-[ACP] + CO2 + CoA

Left side:
- pentanoyl-CoA [pentanoyl-CoA(4−)]: CHEBI:57389; formula C26H40N7O17P3S, charge -4; SMILES CCCCC(=O)SCCNC(=O)CCNC(=O)[C@H](O)C(C)(C)COP(=O)([O-])OP(=O)([O-])OC[C@H]1O[C@@H](n2cnc3c(N)ncnc32)[C@H](O)[C@@H]1OP(=O)([O-])[O-]
- malonyl-[ACP]: GENERIC:9623; reactive part O-(S-malonylpantetheine-4'-phosphoryl)-L-serine residue (CHEBI:78449)
- H(+) [hydron]: CHEBI:15378; formula H, charge 1; SMILES [H+]
Right side:
- 3-oxoheptanoyl-[ACP]: GENERIC:9943; reactive part O-(S-3-oxoheptanoylpantetheine-4'-phosphoryl)-L-serine residue (CHEBI:78824)
- CO2 [carbon dioxide]: CHEBI:16526; formula CO2, charge 0; SMILES O=C=O
- CoA [coenzyme A(4−)]: CHEBI:57287; formula C21H32N7O16P3S, charge -4; SMILES CC(C)(COP(=O)([O-])OP(=O)([O-])OC[C@H]1O[C@@H](n2cnc3c(N)ncnc32)[C@H](O)[C@@H]1OP(=O)([O-])[O-])[C@@H](O)C(=O)NCCC(=O)NCCS
Reaction SMILES (left to right): CCCCC(=O)SCCNC(=O)CCNC(=O)[C@H](O)C(C)(C)COP(=O)([O-])OP(=O)([O-])OC[C@H]1O[C@@H](N2C=NC3=C2N=CN=C3N)[C@H](O)[C@@H]1OP(=O)([O-])[O-].*N[C@@H](COP(=O)([O-])OCC(C)(C)[C@@H](O)C(=O)NCCC(=O)NCCSC(=O)CC(=O)[O-])C(*)=O.[H+]>>*N[C@@H](COP(=O)([O-])OCC(C)(C)[C@@H](O)C(=O)NCCC(=O)NCCSC(=O)CC(=O)CCCC)C(*)=O.O=C=O.CC(C)(COP(=O)([O-])OP(=O)([O-])OC[C@H]1O[C@@H](N2C=NC3=C2N=CN=C3N)[C@H](O)[C@@H]1OP(=O)([O-])[O-])[C@@H](O)C(=O)NCCC(=O)NCCS
Status: approved, chemically balanced.
Gene Ontology function: GO:0004315 3-oxoacyl-[acyl-carrier-protein] synthase activity
Specific form of: a fatty acyl-[ACP] + malonyl-[ACP] + H(+) = a 3-oxoacyl-[ACP] + holo-[ACP] + CO2 (RHEA:22836)

Enzymes curated in Swiss-Prot (2 proteins, 1 organisms):
- Bacillus subtilis (strain 168): fabHB, Beta-ketoacyl-[acyl-carrier-protein] synthase III 2 (O07600; physiological direction left-to-right; experimental; PMID:10629181); fabHA, Beta-ketoacyl-[acyl-carrier-protein] synthase III 1 (O34746; physiological direction left-to-right; experimental; PMID:10629181)

Literature: PMID:10629181
